Pathway figure: Cancer-secreted exosomal miR-1825 induces angiogenesis to promote colorectal cancer metastasis
Paper: Cancer-secreted exosomal miR-1825 induces angiogenesis to promote colorectal cancer metastasis. Jingbo Sun, et al. Cancer Cell Int. 2025;25(NA). PMC11847347, F6
Possible Homo sapiens genes, matched automatically to the figure's text: MIR1825, ING1, SMAD2, SMAD3

Caption: Schematic diagram showing the mechanism whereby CRC-secreted miR-1825 promotes angiogenesis by downregulating ING1 and activating the TGF-β/Smad2/Smad3 signaling pathway
